Pathway figure: Cold Physical Plasma in Cancer Therapy: Mechanisms, Signaling, and Immunity
Paper: Cold Physical Plasma in Cancer Therapy: Mechanisms, Signaling, and Immunity. Fatemeh Faramarzi, et al. Oxid Med Cell Longev. 2021;2021:9916796. PMC8906949, F3

Caption: Model of three cell death signaling pathways in plasma-treated cancer cells. Plasma exposure increases aquaporin transporters in cancer cell membranes that allow the transport of H2O2 into the cells. Additionally, plasma treatment oxidizes cellular membranes, leading to cell death signaling. The excessive intracellular ROS contribute to the initiation of the cell death signaling (e.g., apoptosis, autophagy, pyroptosis, and ferroptosis) in cancer cells, partially through the activation of the MAPK pathway.
